Reaction: NAD+ + 3,4,6-Trichloro-cis-1,2-dihydroxycyclohexa-3,5-diene <-> NADH + H+ + 3,4,6-Trichlorocatechol (SABIO-RK)